Relations of Homo sapiens NFATC4 in PhosphoSitePlus, through Pathway Commons

NFATC4 has its phosphorylation controlled by CDK3 [PMID 21712546, 27893713]; MAPK1 [PMID 15657420]; MAPK14 [PMID 11997522, 17213202]; MAPK3 [PMID 15657420]; MAPK8 [PMID 17875713, 19651622, 21712546, 22424773, 22496350, 22617229 and 7 more]; MAPK9 [PMID 17875713, 19651622, 21712546, 22424773, 22496350, 22617229 and 7 more]; RPS6KA3 [PMID 15657420, 17213202, 21712546, 21983960, 22424773, 22617229 and 8 more].